Source: MetaCyc pathway diagram

Processes:
1. D-glyceraldehyde 3-phosphate + DHAP <=> β-D-fructose 1,6-bisphosphate
   catalysed by: cytosolic fructose-bisphosphate aldolase; D-fructose 1,6-bisphosphate aldolase; fructose-bisphosphate aldolase C; 6-deoxy-5-ketofructose 1-phosphate synthase; fructose-1,6-biphosphate aldolase; FbaB; chloroplastic fructose-bisphosphate aldolase [chloroplast]; Fba (inhibited by EDTA); fructose-bisphosphate aldolase; Fba; fructose-bisphosphate aldolase B; cytosolic fructose-1,6-biphosphate aldolase (needs or is activated by D-ribose 5-phosphate) (inhibited by L-dehydro-ascorbate, D-gluconate 6-phosphate, phosphoenolpyruvate); Fba (needs or is activated by citrate); FbaB (needs or is activated by citrate) (inhibited by borohydride); cytosolic fructose-1,6-bisphosphate aldolase (inhibited by D-ribose 5-phosphate, ATP, AMP, ADP); FbaA; FbaA (needs or is activated by Zn2+, K+, ammonium) (inhibited by Ni2+, EDTA); fructose-bisphosphate aldolase A; fructose-1,6-phosphate aldolase (inhibited by DHAP)
2. β-D-fructose 1,6-bisphosphate + H2O => F6P + phosphate
   catalysed by: PhoA; GlpX (needs or is activated by phosphoenolpyruvate, Mn2+) (inhibited by ADP, phosphate, Li+); YbhA; D-fructose 1,6-bisphosphatase class 2/sedoheptulose 1,7-bisphosphatase (inhibited by AMP); FBPase [chloroplast stroma]; fructose-1,6-bisphosphatase 2; fructose-1,6-bisphosphatase [cytoplasm]; Fbp (needs or is activated by Mg2+, sulfate, phosphoenolpyruvate, citrate) (inhibited by β-D-fructose 2,6-bisphosphate, phosphoenolpyruvate, β-D-glucose 6-phosphate, AMP); fructose-1,6-bisphosphatase 1; Fbp; YggF (needs or is activated by Mn2+, L-dithiothreitol) (inhibited by potassium chloride, ATP, Li+, phosphate)
3. D-glyceraldehyde 3-phosphate + F6P <=> D-xylulose 5-phosphate + D-erythrose 4-phosphate
   catalysed by: TktA (needs or is activated by Mn2+, thiamine diphosphate) (inhibited by superoxide); TktB; TktA
4. F6P + D-erythrose 4-phosphate <=> D-glyceraldehyde 3-phosphate + D-sedoheptulose 7-phosphate
   catalysed by: TalB (inhibited by L-glyceraldehyde, tris, aldehydo-D-arabinose 5-phosphate, phosphate)
5. D-sedoheptulose 7-phosphate + D-glyceraldehyde 3-phosphate <=> D-xylulose 5-phosphate + D-ribose 5-phosphate
   catalysed by: TktA; TktA (needs or is activated by thiamine diphosphate, Mg2+, Mn2+) (inhibited by 2'-methoxythiamine pyrophosphate, aldehydo-D-arabinose 5-phosphate); TktB
6. D-ribose 5-phosphate <=> D-ribulose 5-phosphate
   catalysed by: RpiB (inhibited by iodoacetate); RpiA (inhibited by aldehydo-D-arabinose 5-phosphate, AMP); RpiA
7. D-ribulose 5-phosphate <=> D-xylulose 5-phosphate
   catalysed by: Rpe
8. formaldehyde + D-xylulose 5-phosphate => D-glyceraldehyde 3-phosphate + dihydroxyacetone
   catalysed by: dihydroxyacetone synthase
9. dihydroxyacetone + ATP => H+ + ADP + DHAP
   catalysed by: DhaK (needs or is activated by Ca2+, Mg2+); dihydroxyacetone kinase; dihydroxyacetone kinase / FAD-AMP lyase (cyclizing); dihydroxyacetone kinase 1; dihydroxyacetone kinase 2
10. DHAP <=> D-glyceraldehyde 3-phosphate
   catalysed by: TIM; At3g55440 (inhibited by GSSG); TpiA; cytosolic triose phosphate isomerase (inhibited by 2,3-diphospho-D-glycerate, F6P, 2-phospho-D-glycerate, 2-phosphoglycolate, β-D-fructose 1,6-bisphosphate, ATP, phosphoenolpyruvate, citrate, β-D-glucose 6-phosphate, succinate, α-D-glucopyranose 1-phosphate, chloroacetol-phosphate, 3-phospho-D-glycerate); Pgk; TpiA (inhibited by 2-phosphoglycolate); cpTPI [chloroplast] (inhibited by p-hydroxymercuribenzoate [chloroplast], 2-phospho-D-glycerate [chloroplast], copper sulfate [chloroplast], iodoacetate [chloroplast], arsenate [chloroplast]); cTPI (inhibited by 2-phosphoglycolate, copper sulfate, p-hydroxymercuribenzoate, arsenate, iodoacetate)
11. NAD+ + D-glyceraldehyde 3-phosphate + phosphate <=> H+ + NADH + 13-DPG
   catalysed by: GapC (inhibited by ATP, cyclic-AMP, NADH, β-D-fructose 1,6-bisphosphate, phosphoenolpyruvate, ADP, AMP); GAPDH; NAD-dependent glyceraldehyde-3-phosphate dehydrogenase [chloroplast]; glyceraldehyde 3-phosphate dehydrogenase; glyceraldehyde-3-phosphate dehydrogenase; GAPDH (inhibited by NADH, 2,3-diphospho-D-glycerate); Gap (inhibited by arsenate, L-glyceraldehyde 3-phosphate, D-glyceraldehyde 3-phosphate); GapA (needs or is activated by arsenate) (inhibited by iodoacetate); GapA; glyceraldehyde 3-phosphate dehydrogenase (inhibited by Cu2+, iodoacetamide, p-chloromercuribenzoate, Hg2+); Gap; testis-specific glyceraldehyde-3-phosphate dehydrogenase
12. 13-DPG + ADP <=> 3-phospho-D-glycerate + ATP
   catalysed by: Pgk; plastidic 3-phosphoglycerate kinase [chloroplast] (inhibited by ATP [chloroplast]); cytosolic 3-phosphoglycerate kinase (inhibited by ATP); phosphoglycerate kinase; PRP 2; phosphoglycerate kinase 2

Pathway name: formaldehyde assimilation III (dihydroxyacetone cycle)

Identifier: P185-PWY
